Canonical miRNA biogenesis pathway
Neuronal dark matter: the emerging role of microRNAs in neurodegeneration. Emily F. Goodall, et al. Front Cell Neurosci. 2013;7:178. PMC3794211, F1

Canonical miRNA biogenesis pathway. Primary miRNA (pri-miRNA) transcripts are transcribed by RNA polymerase II. Pri-miRNAs are processed by the microprocessor complex into precursor miRNA (pre-miRNA) hairpins. These are transported into the cytoplasm, where they are further processed by Dicer into miRNA duplexes. Following strand separation, the mature miRNAs are loaded into RNA-induced silencing complexes (RISCs) to guide the repression of protein synthesis or mRNA degradation.

Candidate Homo sapiens genes, from OCR of the figure and alias matching: ERVK-9, ERVK-11, ERVK-19, SCPEP1, DICER1
